Siroheme biosynthesis in Escherichia coli (strain K12 / DH10B)

Class: Porphyrin-containing compound metabolism

Sub-pathway: precorrin-2 from uroporphyrinogen III
Step 1 of 1: Siroheme synthase, gene cysG (ECDH10B_3544), UniProt B1X716, EC 2.1.1.107, 1.3.1.76, 4.99.1.4
  uroporphyrinogen III + 2 S-adenosyl-L-methionine = precorrin-2 + 2 S-adenosyl-L-homocysteine + H(+) [RHEA:32459]
  precorrin-2 + NAD(+) = sirohydrochlorin + NADH + 2 H(+) [RHEA:15613]
  siroheme + 2 H(+) = sirohydrochlorin + Fe(2+) [RHEA:24360]
  Function: Multifunctional enzyme that catalyzes the SAM-dependent methylations of uroporphyrinogen III at position C-2 and C-7 to form precorrin-2 via precorrin-1. Then it catalyzes the NAD-dependent ring dehydrogenation of precorrin-2 to yield sirohydrochlorin. Finally, it catalyzes the ferrochelation of sirohydrochlorin to yield siroheme.
  Evidence for the pathway: by sequence model

Sub-pathway: sirohydrochlorin from precorrin-2
Step 1 of 1: Siroheme synthase, gene cysG (ECDH10B_3544), UniProt B1X716, EC 2.1.1.107, 1.3.1.76, 4.99.1.4
  uroporphyrinogen III + 2 S-adenosyl-L-methionine = precorrin-2 + 2 S-adenosyl-L-homocysteine + H(+) [RHEA:32459]
  precorrin-2 + NAD(+) = sirohydrochlorin + NADH + 2 H(+) [RHEA:15613]
  siroheme + 2 H(+) = sirohydrochlorin + Fe(2+) [RHEA:24360]
  Evidence for the pathway: by sequence model

Sub-pathway: siroheme from sirohydrochlorin
Step 1 of 1: Siroheme synthase, gene cysG (ECDH10B_3544), UniProt B1X716, EC 2.1.1.107, 1.3.1.76, 4.99.1.4
  uroporphyrinogen III + 2 S-adenosyl-L-methionine = precorrin-2 + 2 S-adenosyl-L-homocysteine + H(+) [RHEA:32459]
  precorrin-2 + NAD(+) = sirohydrochlorin + NADH + 2 H(+) [RHEA:15613]
  siroheme + 2 H(+) = sirohydrochlorin + Fe(2+) [RHEA:24360]
  Evidence for the pathway: by sequence model
